PDIK1L (Homo sapiens): relations recorded in Comparative Toxicogenomics Database
Pathway Commons computed the links between genes from records about chemicals. Many just mean that two genes share a chemical or a treatment in the cited papers.

PDIK1L has its expression controlled by NOG [PMID 27188386]; PPARA [PMID 19710929].
PDIK1L is affected by 2-palmitoylglycerol [PMID 37199045]; aflatoxin B1 [PMID 27153756]; all-trans-retinoic acid [PMID 33167477]; aristolochic acid A [PMID 33212167]; atrazine [PMID 22378314]; benzo[a]pyrene [PMID 32234424]; bisphenol A [PMID 31601247]; clorgyline [PMID 19691856]; cyclosporin A [PMID 25562108]; dorsomorphin [PMID 27188386]; formaldehyde [PMID 20655997]; fulvestrant [PMID 31601247]; methylmercury chloride [PMID 28001369]; ozone [PMID 35430440]; pentanal [PMID 26079696]; perfluorooctane-1-sulfonic acid [PMID 27153767]; pirinixic acid [PMID 19710929]; quercetin [PMID 21632981]; sunitinib [PMID 31533062]; tunicamycin [PMID 29453283]; valproic acid [PMID 23179753, 25979313, 26272509, 27188386, 28001369].